RRBP1: innate immunity interactions
Curated in InnateDB. Organism: Homo sapiens.

ZWINT interacts with RRBP1 (physical association). affinity chromatography technology, PMID 20360068; anti tag coimmunoprecipitation, epithelial cell, embryonic kidney cell line, PMID 26186194